Curated chemical-gene interactions, Comparative Toxicogenomics Database
Organism: Cavia

Interactions in context:
- the compound analog inhibits the reaction [cyclohexyl methylphosphonofluoridate results in decreased activity of ACHE protein] (PMID 24561299)

Compound: betadex (MeSH C031215)
